microRNA 99
KEGG ortholog K17367
Symbol: MIR99

Pathways
* MicroRNAs in cancer (map05206)

Functional classification
* KEGG Orthology (KO) > Brite Hierarchies > RNA family > Non-coding RNAs
* Non-coding RNAs > Other eukaryotic RNA > Micro RNA

Genes in model organisms
* Homo sapiens (human): MIR99A, MIR99B
* Mus musculus (house mouse): Mir99a, Mir99b
* Rattus norvegicus (rat): Mir99a, Mir99b

References
* Sun D et al. miR-99 family of MicroRNAs suppresses the expression of prostate-specific antigen and prostate cancer cell proliferation. Cancer Res 71:1313-24 (2011) doi:10.1158/0008-5472.CAN-10-1031
